heart development enabled by rcan3 Drer
Organism: Danio rerio
Type: Gene Ontology causal activity model
Gene products: rcan3

Activities:
1. activity of rcan3 [PMID 38181896]
   part of: heart development [PMID 38181896]